Organism: Homo sapiens
Source: HGNC, mainclass

Members (4):
NDRG1, NDRG2, NDRG3, NDRG4

Category: NDRG family